Organism: Mus musculus
Source: PhosphoSitePlus regulatory sites

Modified sites with a known effect (1):
- S201 phosphorylation: GNRLDEGsDVESEPD | function: protein stabilization | note: early commitment to terminal differentiation.; phosphorylation blocks caspase cleavage site, restricts differentiation and increase stem cell self-renewal | PMID 26372956; 27144531

Protein: Pax7 (paired box 7)
Protein type: DNA-binding; Oncoprotein; Transcription factor
UniProt: P47239
